Possible Homo sapiens genes, matched automatically to the figure's text: IL1R1, TLR1, TLR2, TLR3, TLR4, TLR5, TLR6, TLR7, TLR8, TLR9, TLR10, IL1A, IL1B, MYD88, IRAK1, IRAK4, TRAF6, RHOA, ROCK1, ROCK2, ACTA1, ACTA2, ACTB, ACTC1, ACTG1, ACTG2, ACE2

Caption: Host factors secreted from innate immune cells upon Toll-like receptor (TLR) ligands stimulation, including interleukin-1β (IL-1β) and IL-1α, act on both severe acute respiratory syndrome coronavirus 2 (SARS-CoV-2)-infected cells expressing spike protein and neighboring cells expressing ACE2 receptor via IL-1R1-MyD88-IRAK-TRAF6 signaling pathway, which leads to strong enrichment of activated RhoA at cell-cell junction, resulting in the formation of ROCK-mediated actin bundle to prevent SARS-CoV-2-induced cell-cell fusion and further viral transmission through syncytia formation
Paper: Interleukin-1 prevents SARS-CoV-2-induced membrane fusion to restrict viral transmission via induction of actin bundles. Xu Zheng, et al. eLife. 2025 Feb 12;13(NA). PMC11820142, SF7_3
Pathway figure: Graphical abstract
